PLA2G5, phospholipase A2, group V (Homo sapiens)
================================================

Lipid-related gene in the LIPID MAPS Proteome Database (LMP002049). Gene ID 5322. UniProt P39877.

Synonyms: FRFB; GV-PLA2; PLA2-10; hVPLA(2)
Map Location: 1p36-p34
EC Number: 3.1.1.4
Summary: This gene is a member of the secretory phospholipase A2 family. It is located in a tightly-linked cluster of secretory phospholipase A2 genes on chromosome 1. The encoded enzyme catalyzes the hydrolysis of membrane phospholipids to generate lysophospholipids and free fatty acids including arachidonic acid. It preferentially hydrolyzes linoleoyl-containing phosphatidylcholine substrates. Secretion of this enzyme is thought to induce inflammatory responses in neighboring cells. Alternatively spliced transcript variants have been found, but their full-length nature has not been determined. [provided by RefSeq, Jul 2008]
Biophysicochemical Properties: pH dependence: Optimum pH is 6.5. Activity remains high up to pH 9.0.;
Catalytic Activity: Phosphatidylcholine + H(2)O = 1- acylglycerophosphocholine + a carboxylate. {ECO
Cofactor: Name=Ca(2+); Xref=ChEBI
Disease: Fleck retina, familial benign (FRFB) [MIM
Function: PA2 catalyzes the calcium-dependent hydrolysis of the 2- acyl groups in 3-sn-phosphoglycerides. This isozyme hydrolyzes more efficiently L-alpha-1-palmitoyl-2-oleoyl phosphatidylcholine than L-alpha-1-palmitoyl-2-arachidonyl phosphatidylcholine, L- alpha-1-palmitoyl-2-arachidonyl phosphatidylethanolamine, or L- alpha-1-stearoyl-2-arachidonyl phosphatidylinositol. May be involved in the production of lung surfactant, the remodeling or regulation of cardiac muscle.
Ptm: This enzyme lacks one of the seven disulfide bonds found in similar PA2 proteins.
Similarity: Belongs to the phospholipase A2 family.
Subcellular Location: Secreted.
Tissue Specificity: Heart, placenta and less abundantly, in lung. Detected in the outer and inner plexiform layers of the retina (at protein level).
KEGG pathways: Fat digestion and absorption; Ras signaling pathway
GO function: calcium-dependent phospholipase A2 activity (TAS); calcium ion binding (IEA); heparin binding (IEA)
GO process: arachidonic acid secretion (IEA); glycerophospholipid biosynthetic process (TAS); leukotriene biosynthetic process (IEA); lipid catabolic process (IEA); phosphatidic acid biosynthetic process (TAS); phosphatidylcholine acyl-chain remodeling (TAS); phosphatidylethanolamine acyl-chain remodeling (TAS); phosphatidylglycerol acyl-chain remodeling (TAS); phosphatidylinositol acyl-chain remodeling (TAS); phosphatidylserine acyl-chain remodeling (TAS); phospholipid metabolic process (TAS); platelet activating factor biosynthetic process (IEA); response to cAMP (IEA); response to cytokine (IEA); small molecule metabolic process (TAS)
GO component: cell surface (IEA); extracellular region (TAS); Golgi apparatus (IEA); perinuclear region of cytoplasm (IEA); plasma membrane (IEA)
Domains: Phospholipase A2; Phospholipase A2 domain; Phospholipase A2, active site